Transcription factor: PLAG1 (PLAG1 zinc finger)
Species: Homo sapiens
Database: OmniPath curated transcription factor targets

Targets, with the resources that list them (4):
- CRLF1 (cytokine receptor like factor 1): CollecTRI, DoRothEA, ExTRI, TRRUST; PMID 14712223
- XRCC1 (X-ray repair cross complementing 1): CollecTRI, DoRothEA, TRRUST; PMID 16596326
- ABCC6 (ATP binding cassette subfamily C member 6): CollecTRI, DoRothEA, DoRothEA-A, HTRI, HTRIdb, SIGNOR, TRRUST; PMID 18850323
- IGF2 (insulin like growth factor 2): CollecTRI, DoRothEA, ExTRI, GEREDB, GOA, SIGNOR, TRRUST; PMID 10646861, 11284386, 11888928, 14695992, 14712223, 16108035, 16207715, 23023303
